Organism: Escherichia coli K-12 MG1655
EC: 3.6.1.-
Location: Cytoplasmic
General function: Involved in hydrolase activity
Specific function: Master regulator of 5'-dependent mRNA decay. Accelerates the degradation of transcripts by removing pyrophosphate from the 5'-end of triphosphorylated RNA, leading to a more labile monophosphorylated state that can stimulate subsequent ribonuclease cleavage. Preferentially hydrolyzes diadenosine penta-phosphate with ATP as one of the reaction products. Also able to hydrolyze diadenosine hexa- and tetra-phosphate. Has no activity on diadenosine tri-phosphate, ADP-ribose, NADH and UDP- glucose. In the meningitis causing strain E.coli K1, has been shown to play a role in HBMEC (human brain microvascular endothelial cells) invasion in vitro

Metabolites
Pyrophosphate; Water

Gene Ontology
Function: catalytic activity; hydrolase activity

References
PMID 10760174, PMID 11479323, PMID 9278503, PMID 18202662, PMID 16738553

Protein: RNA pyrophosphohydrolase (rppH, b2830, UniProt P0A776); also called (Di)nucleoside polyphosphate hydrolase, Ap5A pyrophosphatase